Organism: Homo sapiens
Category: Metabolite Pathway / Metabolic

## Compounds and other labels in the diagram
Amino acids; Protein

Pathway: Acer negundo pollen Drug Metabolism (SMP0128229)